Cytochrome b (UniProt Q5ERT6, BMDBP01485)

Organism: Bos taurus
Type: enzyme
General function: Energy production and conversion
Specific function: Component of the ubiquinol-cytochrome c reductase complex (complex III or cytochrome b-c1 complex) that is part of the mitochondrial respiratory chain. The b-c1 complex mediates electron transfer from ubiquinol to cytochrome c. Contributes to the generation of a proton gradient across the mitochondrial membrane that is then used for ATP synthesis.

Associated metabolites
Heme